EC 5.3.1.5: xylose isomerase (BRENDA) (part 1 of 5)
Reaction: D-xylopyranose = D-xylulose
Class: Isomerases > Intramolecular oxidoreductases > Interconverting aldoses and ketoses, and related compounds
Synonyms: Isomerase, xylose, D-Xylose isomerase, D-Xylose ketoisomerase, XI, Sweetzyme Q, Maxazyme, Sweetzyme, Optisweet, Spezyme, Swetase, XYLA, D-xylulose keto-isomerase, D-xylose ketol-isomerase, xylose isomerase, SDXyI, glucose/xylose isomerase, GXI, TthXI, TcaXI, Sweetase, xylose (glucose) isomerase, glucose isomerase, XylC, D-xylose ketol isomerase, D-xylose: ketol-isomerase, T80 xylose isomerase, D-XI, TNXI
BRENDA pathways: d-xylose degradation; degradation of pentoses
KEGG pathways: Fructose and mannose metabolism; Pentose and glucuronate interconversions
MetaCyc pathways: D-xylose degradation I; L-arabinose degradation I

Danno, G. Studies on the D-glucose-isomerizing enzyme from Bacillus coagulans, strain HN-68. Part V. Comparative study on the three activities of D-glucose, D-xylose and D-ribose isomerization of the crystalline enzyme (1970), Agric. Biol. Chem., 34, 1805-1814.
Organisms: Weizmannia coagulans, Weizmannia coagulans HN-68
Natural substrates and products: D-Xylose -> ? [Weizmannia coagulans, Weizmannia coagulans HN-68]
Substrates and products: D-Glucose -> D-Fructose [Weizmannia coagulans, Weizmannia coagulans HN-68]; D-Ribose -> ? [Weizmannia coagulans, Weizmannia coagulans HN-68]; D-Xylose -> D-Xylulose [Weizmannia coagulans, Weizmannia coagulans HN-68]
Metals and ions: Co2+ (most effectively activates D-glucose isomerization and D-ribose isomerization) [Weizmannia coagulans]; Mg2+ (activates D-glucose isomerization, D-xylose isomerization and D-ribose isomerization) [Weizmannia coagulans]; Mn2+ (most effectively activates D-xylose isomerization) [Weizmannia coagulans]
Inhibitors (-): D-mannitol (competitive) [Weizmannia coagulans]; D-ribose (inhibits D-glucose isomerization) [Weizmannia coagulans]; D-sorbitol (competitive) [Weizmannia coagulans]; D-xylitol (competitive) [Weizmannia coagulans]; D-xylose (inhibits D-glucose isomerization) [Weizmannia coagulans]; EDTA [Weizmannia coagulans]; Tris(hydroxymethyl)aminomethane (strong inhibition of D-glucose isomerization, slight inhibition of D-xylose isomerization, competitive) [Weizmannia coagulans]
KM: 1.1 mM for D-xylose [Weizmannia coagulans]; 77 mM for D-ribose [Weizmannia coagulans]; 90 mM for D-glucose [Weizmannia coagulans]
pH optimum: 7 (D-glucose) [Weizmannia coagulans]; 7 (D-ribose) [Weizmannia coagulans]; 8-8.5 (D-xylose) [Weizmannia coagulans]
pH stability: 4 (50°C, 60 min, complete inactivation below) [Weizmannia coagulans]; 4.5 (50°C, 60 min, 20% loss of activity) [Weizmannia coagulans]; 5-7 (50°C, 60 min, stable) [Weizmannia coagulans]; 9 (50°C, 60 min, 20% loss of activity) [Weizmannia coagulans]
Thermal stability: Mn2+, Co2+ and Ni2+ strongly protect the enzyme from heat denaturation [Weizmannia coagulans]; 50 °C (1 h, stable) [Weizmannia coagulans]; 70 °C [Weizmannia coagulans]
Stability: Mn2+, Co2+ and Ni2+ strongly protect the enzyme from heat denaturation [Weizmannia coagulans]

Danno, G. Studies on the D-glucose-isomerizing enzyme from Bacillus coagulans, strain HN-68. Part VI. The role of metal ions on the isomerization of D-glucose and D-xylose by the enzyme (1971), Agric. Biol. Chem., 35, 997-1006.
Organisms: Weizmannia coagulans, Weizmannia coagulans HN-68
Substrates and products: D-Glucose -> D-Fructose [Weizmannia coagulans, Weizmannia coagulans HN-68]; D-Xylose -> D-Xylulose [Weizmannia coagulans, Weizmannia coagulans HN-68]
Metals and ions: Co2+ (the binding sites for Co2+ and Mn2+ are different from each other) [Weizmannia coagulans]; Co2+ (required for D-glucose isomerization) [Weizmannia coagulans]; Co2+ (Co2+ is bound to the enzyme in a molar ratio of 4:1) [Weizmannia coagulans]; Mn2+ (the binding sites for Co2+ and Mn2+ are different from each other) [Weizmannia coagulans]; Mn2+ (required for D-xylose isomerization) [Weizmannia coagulans]

Danno, G. Effect of sodium dodecyl sulfate on D-glucose-isomerizing enzyme from Bacillus coagulans, strain HN-68 (1973), Agric. Biol. Chem., 37, 1849-1855.
Organisms: Weizmannia coagulans, Weizmannia coagulans HN-68
Substrates and products: D-Xylose -> D-Xylulose [Weizmannia coagulans, Weizmannia coagulans HN-68]
Subunits: tetramer (or trimer, 4 * or 3 * 49000, SDS-PAGE) [Weizmannia coagulans]; trimer (or tetramer, 3 * or 4 * 49000, SDS-PAGE) [Weizmannia coagulans]
Molecular weight: 49000 Da (or tetramer, 3 * or 4 * 49000, SDS-PAGE) [Weizmannia coagulans]; 49000 Da (or trimer, 4 * or 3 * 49000, SDS-PAGE) [Weizmannia coagulans]

Berman, H.M.; Rubin, B.H.; Carrell, H.L.; Glusker, J.P. Crystallographic studies of D-xylose isomerase (1974), J. Biol. Chem., 249, 3983-3984.
Organisms: Streptomyces sp.
Substrates and products: D-Xylose -> D-Xylulose

Sanchez, S.; Smiley, K.L. Properties of D-xylose isomerase from Streptomyces albus (1975), Appl. Microbiol., 29, 745-750.
Organisms: Streptomyces albus, Streptomyces albus NRRL 5778
Protein: NRRL 5778 [Streptomyces albus, Streptomyces albus NRRL 5778]
Substrates and products: D-Glucose -> D-Fructose [Streptomyces albus, Streptomyces albus NRRL 5778]; D-Ribose -> ? [Streptomyces albus, Streptomyces albus NRRL 5778]; D-Xylose -> D-Xylulose [Streptomyces albus, Streptomyces albus NRRL 5778]; L-Arabinose -> ? [Streptomyces albus, Streptomyces albus NRRL 5778]; L-Rhamnose -> ? [Streptomyces albus, Streptomyces albus NRRL 5778]
Metals and ions: Co2+ (the binding sites for Co2+ and Mn2+ are different from each other) [Streptomyces albus]; Co2+ (1.0 mM, partial activation, Km: 0.003 mM) [Streptomyces albus]; Mg2+ (the binding sites for Co2+ and Mn2+ are different from each other) [Streptomyces albus]; Mg2+ (1.0 mM, strong activation, Km: 0.03 mM) [Streptomyces albus]
Inhibitors (-): D-sorbitol (competitive against D-glucose, D-xylose, and D-ribose. Co2+ and Mg2+ prevent inhibition) [Streptomyces albus]
KM: 86 mM for D-glucose [Streptomyces albus]; 153 mM for L-arabinose [Streptomyces albus]; 312 mM for L-rhamnose [Streptomyces albus]; 350 mM for D-ribose [Streptomyces albus]
pH optimum: 7-9 [Streptomyces albus]
Temperature optimum: 70-80 °C [Streptomyces albus]
Stability: Mg2+ and Co2+ protect from thermal denaturation [Streptomyces albus]

Yamanaka, K. D-Xylose isomerase from Lactobacillus brevis (1975), Methods Enzymol., 41B, 466-471.
Organisms: Levilactobacillus brevis
Substrates and products: D-Glucose -> D-Fructose; D-Ribose -> ?; D-Xylose -> D-Xylulose
Metals and ions: Co2+ (slight activation); Mn2+ (specifically required)
Inhibitors (-): D-xylitol; L-arabitol
KM: Km-value for D-xylose varies with the concentration Mn2+; 670 mM for D-ribose; 920 mM for D-glucose
Specific activity: 6.4 µmol/min/mg
Molecular weight: 197000 Da (sucrose density gradient centrifugation)
pH optimum: 6-7 (D-xylose, D-glucose, D-ribose)

Hogue-Angeletti, R.A. Subunit structure and amino acid composition of xylose isomerase from Streptomyces albus (1975), J. Biol. Chem., 250, 7814-7818.
Organisms: Streptomyces albus
Substrates and products: D-Xylose -> D-Xylulose
Subunits: tetramer (4 * 43000, equilibrium sedimentation in 6 M guanidine HCl)
Molecular weight: 43000 Da (4 * 43000, equilibrium sedimentation in 6 M guanidine HCl); 165000 Da (equilibrium sedimentation)

Yamanaka, K.; Takahara, N. Purification and properties of D-xylose isomerase from Lactobacillus xylosus (1977), Agric. Biol. Chem., 41, 1909-1915.
Organisms: Lactococcus lactis subsp. lactis, Levilactobacillus brevis
Substrates and products: D-Glucose -> D-Fructose [Lactococcus lactis subsp. lactis, Levilactobacillus brevis]; D-Ribose -> ? (no activity) [Lactococcus lactis subsp. lactis]; D-Xylose -> D-Xylulose [Lactococcus lactis subsp. lactis, Levilactobacillus brevis]; L-Arabinose -> ? (no activity) [Lactococcus lactis subsp. lactis]
Inhibitors (-): D-xylitol [Lactococcus lactis subsp. lactis, Levilactobacillus brevis]; EDTA [Lactococcus lactis subsp. lactis]; EDTA (no inactivation) [Levilactobacillus brevis]
KM: 5.3 mM for D-xylose [Lactococcus lactis subsp. lactis]
Specific activity: 4.39 µmol/min/mg [Lactococcus lactis subsp. lactis]
Subunits: tetramer (4 * 45000, SDS-PAGE) [Lactococcus lactis subsp. lactis]
Molecular weight: 45000 Da (4 * 45000, SDS-PAGE) [Lactococcus lactis subsp. lactis]; 183000 Da (gel filtration) [Lactococcus lactis subsp. lactis]
pH optimum: 7.5 [Lactococcus lactis subsp. lactis]
pH stability: 6.5-11 (30°C, 30 min) [Lactococcus lactis subsp. lactis]

Suekane, M.; Tamura, M.; Tomimura, Ch. Physico-chemical and enzymatic properties of purified glucose isomerases from Streptomyces olivochromogenes and Bacillus stearothermophilus (1978), Agric. Biol. Chem., 42, 909-917.
Organisms: Geobacillus stearothermophilus, Streptomyces olivochromogenes
Substrates and products: D-Fructose -> ? [Geobacillus stearothermophilus, Streptomyces olivochromogenes]; D-Glucose -> D-Fructose [Geobacillus stearothermophilus, Streptomyces olivochromogenes]; D-Xylose -> D-Xylulose [Geobacillus stearothermophilus]; D-Xylose -> D-Xylulose (r) [Streptomyces olivochromogenes]
Inhibitors (-): Cu2+ [Geobacillus stearothermophilus, Streptomyces olivochromogenes]; Mn2+ [Streptomyces olivochromogenes]; Ni2+ [Geobacillus stearothermophilus, Streptomyces olivochromogenes]; Sn2+ [Geobacillus stearothermophilus]; Zn2+ [Geobacillus stearothermophilus, Streptomyces olivochromogenes]
KM: 18 mM for xylulose [Streptomyces olivochromogenes]; 33 mM for D-xylose [Streptomyces olivochromogenes]; 100 mM for D-xylulose [Geobacillus stearothermophilus]; 200 mM for D-fructose [Geobacillus stearothermophilus, Streptomyces olivochromogenes]; 220 mM for D-fructose [Streptomyces olivochromogenes]; 250 mM for D-glucose [Streptomyces olivochromogenes]
Specific activity: 2.4 µmol/min/mg [Streptomyces olivochromogenes]; 2.7 µmol/min/mg [Geobacillus stearothermophilus]
Subunits: dimer (2 * 56000, SDS-PAGE) [Streptomyces olivochromogenes]; monomer (1 * 130000, SDS-PAGE) [Geobacillus stearothermophilus]
Molecular weight: 56000 Da (2 * 56000, SDS-PAGE) [Streptomyces olivochromogenes]; 115000-117000 Da (low speed sedimentation without reaching equilibrium, equilibrium sedimentation) [Streptomyces olivochromogenes]; 127000 Da (equilibrium sedimentation) [Geobacillus stearothermophilus]; 130000 Da (1 * 130000, SDS-PAGE) [Geobacillus stearothermophilus]
pH optimum: 7.5-8 [Geobacillus stearothermophilus]; 8-10 [Streptomyces olivochromogenes]
pH range: 6-10 (pH 6: about 35% of maximal activity, pH 10: about 30% of maximal activity) [Streptomyces olivochromogenes]
Temperature optimum: 80 °C [Geobacillus stearothermophilus, Streptomyces olivochromogenes]
pH stability: 4 (room temperature, 30 min, stable above) [Streptomyces olivochromogenes]; 5 (room temperature, 30 min, stable above) [Geobacillus stearothermophilus]
Thermal stability: 50 °C (30 min, stable) [Streptomyces olivochromogenes]; 65 °C (30 min, about 50% loss of activity) [Streptomyces olivochromogenes]; 70 °C [Geobacillus stearothermophilus]; 70 °C (30 min, about 70% loss of activity) [Streptomyces olivochromogenes]; 75 °C (60 min, stable up to) [Geobacillus stearothermophilus]

Chen, W.P.; Anderson, A.W. Purification, immobilization, and some properties of glucose isomerase from Streptomyces flavogriseus (1979), Appl. Environ. Microbiol., 38, 1111-1119.
Organisms: Streptomyces flavogriseus
Substrates and products: D-Glucose -> D-Fructose; D-Xylose -> D-Xylulose
Metals and ions: Co2+ (Mg2+ or Co2+ required for activity); Mg2+ (Co2+ or Mg2+ required for activity)
Inhibitors (-): Ag+; Cu2+; Hg2+
KM: 0.078 mM for D-xylose (soluble enzyme); 0.104 mM for D-xylose (immobilized enzyme); 0.249 mM for D-glucose (soluble enzyme); 0.297 mM for D-glucose (immobilized enzyme)
Specific activity: 20.2 µmol/min/mg
Subunits: tetramer (4 * 43000, SDS-PAGE)
Molecular weight: 43000 Da (4 * 43000, SDS-PAGE); 171000 Da (equilibrium sedimentation)
pH optimum: 7.5
Temperature optimum: 70 °C (soluble and immobilized enzyme)
pH stability: 5-9 (soluble enzyme, stable); 5.5-9 (immobilized enzyme stable)
Stability: after operating at 70°C for 5 days, the remaining enzyme activities of the immobilized enzyme and the whole cells in the presence of Mg2+ and Co2+ is 75%
Purification: partial

Carrell, H.L.; Rubin, B.H.; Hurley, T.J.; Glusker, J.P. X-ray crystal structure of D-xylose isomerase at 4-A resolution (1984), J. Biol. Chem., 259, 3230-3236.
Organisms: Streptomyces rubiginosus
Substrates and products: D-Xylose -> D-Xylulose

Schellenberg, G.D.; Sarthy, A.; Larson, A.E.; Backer, M.P.; Crabb, J.W.; Lidstrom, M.; Hall, B.D.; Furlong, C.E. Xylose isomerase from Escherichia coli. Characterization of the protein and the structural gene (1983), J. Biol. Chem., 259, 6826-6832.
Organisms: Escherichia coli
Substrates and products: D-Xylose -> D-Xylulose

Vartak, H.G.; Srinivasan, M.C.; Powar, V.K.; Rele, M.V.; Khire, J.M. Characterization of extracellular substrate specific glucose and xylose isomerases of Chainia (1984), Biotechnol. Lett., 6, 493-494.
Organisms: Streptomyces sp.
Substrates and products: D-Glucose -> D-Fructose; D-Xylose -> D-Xylulose
Inhibitors (-): arsenate; D-xylose (0.13 mM, inhibits glucose isomerization); NAD+; ribose

Roman, G.N.; Jansen, N.B.; Hsiao, H.Y.; Tsao, G.T. Kinetic studies of the enzymatic isomerization of xylose (1985), Enzyme Microb. Technol., 7, 129-133.
Organisms: Bacillus sp. (in: Bacteria)
Substrates and products: D-Xylose -> D-Xylulose
pH optimum: 7.5
Names used: Sweetzyme Q

Stevis, P.E.; Ho, N.W.Y. Overproduction of D-xylose isomerase in Escherichia coli by cloning the D-xylose isomerase gene (1985), Enzyme Microb. Technol., 7, 592-596.
Organisms: Escherichia coli
Substrates and products: D-Xylose -> D-Xylulose
Cloning: transformants bearing the fused lac-xylA or tac-xylA gene, cloned into various high copy-number plasmids

Callens, M.; Kersters-Hilderson, H.; van Opstal, O.; de Bruyne, C.K. Catalytic properties of D-xylose isomerase from Streptomyces violaceoruber (1986), Enzyme Microb. Technol., 8, 696-700.
Organisms: Streptomyces violaceoruber
Substrates and products: D-Glucose -> D-Fructose; D-Xylose -> D-Xylulose (r)
Metals and ions: Co2+ (activates); Fe2+ (slight activation); Mg2+ (activates, maximal activity at 10 mM); Mn2+ (activates)
Inhibitors (-): D-sorbitol; D-xylitol; Tris(hydroxymethyl)aminomethane
KM: 2.9 mM for D-xylose (with 10 mM Mg2+); 3.3 mM for D-xylose (with 1 mM Co2+)
kcat: 2.8 s-1 for D-xylose (with 1 mM Co2+); 4.15 s-1 for D-xylose (with 10 mM Mg2+)
pH optimum: 7.5-9.5
Temperature optimum: 80 °C
Thermal stability: Co2+ is superior as protector against thermal inactivation at 80°C; 60 °C (30 days, stable in presence of 1 mM Co2+ or 10 mM Mg2+)
Stability: Co2+ is superior as protector against thermal inactivation at 80°C

Kwon, H.J.; Kitada, M.; Horikoshi, K. Purification and properties of the D-xylose isomerase from alkalophilic Bacillus No. KX-6 (1987), Agric. Biol. Chem., 51, 1983-1989.
Organisms: Bacillus sp. (in: Bacteria), Bacillus sp. (in: Bacteria) No. KX-6
Protein: No. KX-6 [Bacillus sp. (in: Bacteria), Bacillus sp. (in: Bacteria) No. KX-6]
Substrates and products: D-Xylose -> D-Xylulose [Bacillus sp. (in: Bacteria), Bacillus sp. (in: Bacteria) No. KX-6]
Metals and ions: Co2+ (stimulates) [Bacillus sp. (in: Bacteria)]
Inhibitors (-): Ag+ [Bacillus sp. (in: Bacteria)]; Cu2+ [Bacillus sp. (in: Bacteria)]; Fe2+ [Bacillus sp. (in: Bacteria)]; Hg2+ [Bacillus sp. (in: Bacteria)]; Pb2+ [Bacillus sp. (in: Bacteria)]; Zn2+ [Bacillus sp. (in: Bacteria)]
KM: 0.076 mM for D-xylose [Bacillus sp. (in: Bacteria)]
Specific activity: 7.5 µmol/min/mg [Bacillus sp. (in: Bacteria)]
Subunits: dimer (2 * 58000, SDS-PAGE) [Bacillus sp. (in: Bacteria)]
Molecular weight: 58000 Da (2 * 58000, SDS-PAGE) [Bacillus sp. (in: Bacteria)]; 120000 Da (gel filtration) [Bacillus sp. (in: Bacteria)]
pH optimum: 7-10 [Bacillus sp. (in: Bacteria)]
pH range: 6-11 (pH 6: about 50% of maximal activity, pH 11: about 65% of maximal activity) [Bacillus sp. (in: Bacteria)]
Temperature optimum: 60 °C [Bacillus sp. (in: Bacteria)]
Temperature range: 40-80 °C (40°C: about 40% of maximal activity, 80°C, about 30% of maximal activity) [Bacillus sp. (in: Bacteria)]; 50-70 °C (50°C: about 55% of maximal activity, 70°C: about 65% of maximal activity) [Bacillus sp. (in: Bacteria)]
pH stability: 6-11 (40°C, 30 min, stable) [Bacillus sp. (in: Bacteria)]
Thermal stability: 50 °C (pH 7.5, 30 min, stable up to) [Bacillus sp. (in: Bacteria)]; 60 °C (pH 7.5, 30 min, about 35% loss of activity) [Bacillus sp. (in: Bacteria)]; 70 °C (about 65% loss of activity) [Bacillus sp. (in: Bacteria)]

Farber, G.K.; Petsko, G.A.; Ringe, D. The 3.0 A crystal structure of xylose isomerase from Streptomyces olivochromogenes (1987), Protein Eng., 1, 459-466.
Organisms: Streptomyces olivochromogenes
Substrates and products: D-Xylose -> D-Xylulose
Crystal structure: 3.0 A crystal structure

Tucker, M.Y.; Tucker, M.P.; Himmel, M.E.; Grohmann, K.; Lastick, S.M. Properties of genetically overproduced E. coli xylose isomerase (1988), Biotechnol. Lett., 10, 79-84.
Organisms: Escherichia coli
Protein: transformed strain LE392-pRK248/pTXI-1, that overproduces the enzyme by induction of the strong lambda PI promoter
Substrates and products: D-Xylose -> D-Xylulose
Metals and ions: Co2+ (maximal activity in presence of both, 10 mM Mg2+ and 1 mM Co2+); Mg2+ (maximal activity in presence of both, 10 mM Mg2+ and 1 mM Co2+)
Subunits: dimer (2 * 44000, SDS-PAGE)
Molecular weight: 44000 Da (2 * 44000, SDS-PAGE); 96000 Da (gel filtration)

Ghatge, M.; Mawal, Y.; Gaikwad, S.; Deshpande, V. Immunoaffinity purification of glucose/xylose isomerase from Streptomyces (1991), Appl. Biochem. Biotechnol., 31, 11-20.
Organisms: Streptomyces sp., Streptomyces sp. NCIM 2730
Protein: NCIM 2730 [Streptomyces sp., Streptomyces sp. NCIM 2730]
Substrates and products: D-Xylose -> D-Xylulose [Streptomyces sp., Streptomyces sp. NCIM 2730]
Specific activity: 16 µmol/min/mg [Streptomyces sp.]
Purification: immunoaffinity purification [Streptomyces sp.]

Khire, J.M.; Lachke, A.H.; Srinivasan, M.C.; Vartak, H.G. Characterization of the purified extracellular D-xylose isomerase devoid of D-glucose isomerase from Chainia sp. (1990), Appl. Biochem. Biotechnol., 23, 41-52.
Organisms: Streptomyces sp.
Substrates and products: D-Glucose -> D-Fructose (no activity); D-Ribose -> ? (no activity); D-Xylose -> D-Xylulose; L-Arabinose -> ? (no activity)
Metals and ions: Co2+ (activates); Mg2+ (activates); Mn2+ (activates)
Inhibitors (-): 8-hydroxyquinoline (above 5 mM); Ca2+; D-sorbitol (competitive); D-xylitol (competitive); EDTA (above 5 mM); PCMB (above 5 mM); Sn2+
KM: 7 mM for D-xylose
Specific activity: 1.39 µmol/min/mg
Localisation: extracellular
Post-translational modification: no glycoprotein
Molecular weight: 70000-73000 Da (gel filtration)
pH optimum: 9
pH range: 7-10 (pH 7: about 40% of maximal activity, pH 10: about 13.5% of maximal activity)
Temperature optimum: 60 °C
pH stability: 8 (highest stability at, 60°C, 30 min)
Thermal stability: 70 °C (10 min, stable up to); 80 °C (10 min, 80% loss of activity in absence of metal ions, 50% loss of activity in presence of 1 mM Mg2+, no loss of activity in presence of 1 mM Co2+)
Storage: -15°C, pH 7.5, 5 mM MgSO4, stable for at least 6 months, in absence of Mg2+ loss of activity within 3 weeks

Liu, S.Y.; Wiegel, J.; Gherardine, F.C. Purification and cloning of a thermostable xylose (glucose) isomerase with an acidic pH optimum from Thermoanaerobacterium strain JW/SL-YS 489 (1996), J. Bacteriol., 178, 5938-5945.
Organisms: Thermoanaerobacterium saccharolyticum, Thermoanaerobacterium saccharolyticum B6A-RI, Thermoanaerobacterium saccharolyticum JW/SL-YS 489
Protein: B6A-RI [Thermoanaerobacterium saccharolyticum, Thermoanaerobacterium saccharolyticum B6A-RI]
Substrates and products: D-Fructose -> ? [Thermoanaerobacterium saccharolyticum, Thermoanaerobacterium saccharolyticum B6A-RI, Thermoanaerobacterium saccharolyticum JW/SL-YS 489]; D-Glucose -> D-Fructose [Thermoanaerobacterium saccharolyticum, Thermoanaerobacterium saccharolyticum B6A-RI, Thermoanaerobacterium saccharolyticum JW/SL-YS 489]; D-Xylose -> D-Xylulose [Thermoanaerobacterium saccharolyticum, Thermoanaerobacterium saccharolyticum B6A-RI, Thermoanaerobacterium saccharolyticum JW/SL-YS 489]
Inhibitors (-): EDTA (Mn2+, Mg2+, or Co2+ restore 60-70% of the original xylose isomerase activity) [Thermoanaerobacterium saccharolyticum]
KM: 16 mM for D-xylose [Thermoanaerobacterium saccharolyticum]; 19 mM for D-xylose [Thermoanaerobacterium saccharolyticum]; 55 mM for D-fructose [Thermoanaerobacterium saccharolyticum]; 120 mM for D-glucose [Thermoanaerobacterium saccharolyticum]; 130 mM for D-glucose [Thermoanaerobacterium saccharolyticum]
Specific activity: 4.18 µmol/min/mg [Thermoanaerobacterium saccharolyticum]
Subunits: tetramer (4 * 50000, SDS-PAGE) [Thermoanaerobacterium saccharolyticum]
Molecular weight: 50000 Da (4 * 50000, SDS-PAGE) [Thermoanaerobacterium saccharolyticum]; 200000 Da (gel filtration) [Thermoanaerobacterium saccharolyticum]
pH optimum: 6.4 (60°C) [Thermoanaerobacterium saccharolyticum]; 6.8 (80°C) [Thermoanaerobacterium saccharolyticum]; 7-7.5 [Thermoanaerobacterium saccharolyticum]
Temperature optimum: 80-85 °C (at pH 6.5) [Thermoanaerobacterium saccharolyticum]
Thermal stability: 65 °C (pH 6.5, stable for more than 5 h) [Thermoanaerobacterium saccharolyticum]; 82 °C (half-life: 1 h) [Thermoanaerobacterium saccharolyticum]
Stability: Mn2+, Co2+, or Mg2+ required for thermal stability [Thermoanaerobacterium saccharolyticum]
Cloning: expression in Escherichia coli [Thermoanaerobacterium saccharolyticum]

Mrabet, N.T. One-step purification of Actinoplanes missouriensis D-xylose isomerase by high-performance immobilized copper-affinity chromatography: functional analysis of surface histidine residues by site-directed mutagenesis (1992), Biochemistry, 31, 2690-2702.
Organisms: Actinoplanes missouriensis
Protein: expressed in Escherichia coli
Substrates and products: D-Xylose -> D-Xylulose
Variants: H41L (substitution of Lys for His41 results in a mutant with near wild-type properties. This mutation completely abolishes adsorption to iminodiacetic acid-Cu(II))
Purification: one-step purification by high-performance immobilized copper-affinity chromatography
Application: synthesis (used in industry for the production of high-fructose corn syrups)

Inyang, C.U.; Gebhart, U.; Obi, S.K.C.; Bisswanger, H. Isolation and characterization of a D-glucose/xylose isomerase from a new thermophilic strain Streptomyces sp. (PLC) (1995), Appl. Microbiol. Biotechnol., 43, 632-638.
Organisms: Streptomyces sp.
Protein: thermophilic strain PLC
Substrates and products: D-Glucose -> D-Fructose; D-Xylose -> D-Xylulose
Metals and ions: Co2+ (two metal ions bind per subunit to non-identical sites. Mg2+, Mn2+, and Co2+ are of comparable efficiency for the D-xylose isomerization. Co2+ is the most efficient cofactor for D-glucose isomerization); Mg2+ (two metal ions bind per subunit to non-identical sites. Mg2+, Mn2+, and Co2+ are of comparable efficiency for the D-xylose isomerization); Mn2+ (two metal ions bind per subunit to non-identical sites. Mg2+, Mn2+, and Co2+ are of comparable efficiency for the D-xylose isomerization); Zn2+ (weak cofactor for D-glucose isomerization)
Inhibitors (-): Cu2+; D-sorbitol; D-xylitol (competitive)
KM: 35 mM for D-xylose; 400 mM for D-glucose
Specific activity: 6.4 µmol/min/mg
Subunits: tetramer
Molecular weight: 183000 Da (sucrose density gradient centrifugation)
pH optimum: 7
Temperature optimum: 78 °C (D-glucose, activity increases up to 85°C and remains constant nearly to 100°C); 85 °C (D-xylose,activity increases up to 85°C and remains constant nearly to 100°C)
Thermal stability: 53 °C (half life in presence of Co2+: 7 days, half-life in presence of Mg2+: 9 days, in presence of Mn2+ the enzyme activity remains constant for at least 10 days); 70 °C (in presence of Mn2+, 50% loss of activity after 5 days); 98 °C (half-life: 15 min)

Lehmbacher, A.; Bisswanger, H. Isolation and characterization of an extremely thermostable D-xylose isomerase from Thermus aquaticus HB8 (1990), J. Gen. Microbiol., 136, 679-686.
Organisms: Thermus aquaticus, Thermus aquaticus HB8
Natural substrates and products: important enzyme in degradation of xylans and metabolizing D-xylose via the pentose phosphate pathway [Thermus aquaticus, Thermus aquaticus HB8]
Substrates and products: D-Glucose -> D-Fructose [Thermus aquaticus, Thermus aquaticus HB8]; D-Xylose -> D-Xylulose [Thermus aquaticus, Thermus aquaticus HB8]
Subunits: tetramer (4 * 50000, SDS-PAGE) [Thermus aquaticus]
Molecular weight: 50000 Da (4 * 50000, SDS-PAGE) [Thermus aquaticus]; 196000 Da (gel filtration) [Thermus aquaticus]
pH optimum: 5.5-8.5 [Thermus aquaticus]
Thermal stability: 25 °C (stable for more than 1 month) [Thermus aquaticus]; 70 °C (half-life in absence of divalent cations: 4 d. In presence of Mn2+ or Co2+ stable for at least 1 month) [Thermus aquaticus]
Stability: immobilized enzyme remains stable for at least 45 d at 4°C or at 25°C, upon incubation at 70°C the half-life is about 4 d [Thermus aquaticus]
Storage: 4°C, stable for more than 1 month [Thermus aquaticus]

Kawai, Y.; Konishi, H.; Horitsu, H.; Sakurai, H.; Takamizawa, K.; Suzuki, T.; Kawai, K. Purification and characterization of D-xylose isomerase from Bifidobacterium adolescentis (1994), Biosci. Biotechnol. Biochem., 58, 691-694.
Organisms: Bifidobacterium adolescentis, Streptomyces phaeochromogenes
Substrates and products: D-Glucose <=> D-Fructose [Bifidobacterium adolescentis]; D-Xylose -> D-Xylulose [Bifidobacterium adolescentis, Streptomyces phaeochromogenes]
KM: 4 mM for D-xylose [Bifidobacterium adolescentis]; 298 mM for D-glucose [Bifidobacterium adolescentis]
Specific activity: 3.17 µmol/min/mg [Bifidobacterium adolescentis]
Post-translational modification: no glycoprotein [Bifidobacterium adolescentis]
Subunits: trimer (3 * 53000, SDS-PAGE) [Bifidobacterium adolescentis]
Molecular weight: 53000 Da (3 * 53000, SDS-PAGE) [Bifidobacterium adolescentis]; 168000 Da (gel filtration) [Bifidobacterium adolescentis]
pH optimum: 7 [Bifidobacterium adolescentis]
pH range: 6-9 (pH 6: about 70% of maximal activity, pH 9: about 90% of maximal activity) [Bifidobacterium adolescentis]
Temperature optimum: 60 °C [Bifidobacterium adolescentis]
Temperature range: 30-70 °C (30°C: about 45% of maximal activity, 70°C: about 10% of maximal activity) [Bifidobacterium adolescentis]
pH stability: 6 (8°C, 18 h, about 50% loss of activity) [Bifidobacterium adolescentis]; 7-8 (8°C, 18 h, stable) [Bifidobacterium adolescentis]; 9 (8°C, 18 h, about 10% loss of activity) [Bifidobacterium adolescentis]
Thermal stability: 40 °C (10 min, stable up to) [Bifidobacterium adolescentis]; 60 °C (10 min, 20% loss of activity) [Bifidobacterium adolescentis]

Hess, J.M.; Tchernajenko, V.; Vieille, C.; Zeikus, J.G.; Kelly, R.M. Thermotoga neapolitana homotetrameric xylose isomerase is expressed as a catalytically active and thermostable dimer in Escherichia coli (1998), Appl. Environ. Microbiol., 64, 2357-2360.
Organisms: Thermotoga neapolitana
Substrates and products: D-Xylose -> D-Xylulose
Subunits: dimer (2 * 50000, the recombinant enzyme exists as homodimer and homotetramer, with the dimer being the more abundant form. The native enzyme exclusively exists as tetramer); tetramer (4 * 50000, the recombinant enzyme exists as homodimer and homotetramer, with the dimer being the more abundant form. The native enzyme exclusively exists as tetramer)
Molecular weight: 50000 Da (2 * 50000, the recombinant enzyme exists as homodimer and homotetramer, with the dimer being the more abundant form. The native enzyme exclusively exists as tetramer); 50000 Da (4 * 50000, the recombinant enzyme exists as homodimer and homotetramer, with the dimer being the more abundant form. The native enzyme exclusively exists as tetramer); 210000 Da (gel filtration)
pH optimum: 7
Temperature optimum: 95 °C
Cloning: expression in Escherichia coli

Chauthaiwale, J.; Rao, M. Production and purification of extracellular D-xylose isomerase from an alkaliphilic, thermophilic Bacillus sp. (1994), Appl. Environ. Microbiol., 60, 4495-4499.
Organisms: Bacillus sp. (in: Bacteria)
Substrates and products: D-Glucose <=> D-Fructose; D-Xylose -> D-Xylulose
Metals and ions: Co2+ (when the metal ions are added separately the activation is 48-52%. The combination of Mg2+ and Co2+ results in activation of 83%. The combination of Mg2+ and Mn2+ or Co2+ and Mn2+ results in 58-59% activation); Co2+ (Mg2+, Mn2+ or Co2+ required for maximal activity); Mg2+ (when the metal ions are added separately the activation is 48-52%. The combination of Mg2+ and Co2+ results in activation of 83%. The combination of Mg2+ and Mn2+ or Co2+ and Mn2+ results in 58-59% activation); Mg2+ (Mg2+, Mn2+ or Co2+ required for maximal activity); Mn2+ (when the metal ions are added separately the activation is 48-52%. The combination of Mg2+ and Co2+ results in activation of 83%. The combination of Mg2+ and Mn2+ or Co2+ and Mn2+ results in 58-59% activation); Mn2+ (Mg2+, Mn2+ or Co2+ required for maximal activity)
Inhibitors (-): EDTA (complete inactivation in presence of Mg2+, Co2+ or Mn2+)
KM: 6.66 mM for D-xylose; 142 mM for D-glucose
kcat: 50 s-1 for D-glucose; 230 s-1 for D-xylose
Specific activity: 16.4 µmol/min/mg
Localisation: extracellular
Subunits: trimer (3 * 50000, SDS-PAGE)
Molecular weight: 50000 Da (3 * 50000, SDS-PAGE); 160000 Da (gel filtration)
pH optimum: 8
Temperature optimum: 85 °C
Thermal stability: 50-80 °C (30 min, in presence of Co2+, stable)

Rangarajan, M.; Hartley, B.S. Mechanism of D-fructose isomerization by Arthrobacter D-xylose isomerase (1992), Biochem. J., 283, 223-233.
Organisms: Arthrobacter sp.
Substrates and products: D-Fructose -> ? (compulsory order of binding: 1. Co2+ binds first to site 2 and then to site 1, then the D-fructose binds at site 1. At normal concentrations Mg2+ binds at site 1, then D-fructose, and then Mg2+ at site 2. At very high Mg2+ concentrations, above 10 mM, the order is Mg2+ at site1, Mg2+ at site 2, then D-fructose); D-Glucose -> D-Fructose; D-Xylose -> D-Xylulose
Metals and ions: Co2+ (less effective than Mg2+ in D-fructose isomerization); Mg2+ (best activator of D-fructose isomerization); Mn2+ (less effective than Mg2+ in activation of D-fructose isomerization)
Inhibitors (-): 5-Thio-alpha-D-glucopyranose (competitive); Ca2+ (strict competitive against Mg2+); D-sorbitol (competitive)
KM: 3.3 mM for D-xylose (D-xylose, with 30 mM Mg2+); 110 mM for D-fructose (with 10-400 mM Mg2+); 230 mM for D-glucose; 800 mM for D-fructose (with 1-10 mM Mg2+)

Kristo, P.; Saarelainen, R.; Fagerström, R.; Aho, S.; Korhola, M. Protein purification, and cloning and characterization of the cDNA and gene for xylose isomerase of barley (1996), Eur. J. Biochem., 237, 240-246.
Organisms: Hordeum vulgare
Protein: barley
Substrates and products: D-Xylose -> D-Xylulose
Source tissue: caryopsis (malted)
Subunits: dimer (2 * 53620, calculation from cDNA deduced polypeptide sequence); dimer (2 * 50000, SDS-PAGE)
Molecular weight: 50000 Da (2 * 50000, SDS-PAGE); 53620 Da (2 * 53620, calculation from cDNA deduced polypeptide sequence); 100000 Da (gel filtration)
pH optimum: 7-9
pH range: 6-10.5 (about 75% of maximal activity at pH 6.0 and 10.5)
Temperature optimum: 60 °C